Fanconi Anemia Pathway in Colorectal Cancer: A Novel Opportunity for Diagnosis, Prognosis and Therapy
Fanconi Anemia Pathway in Colorectal Cancer: A Novel Opportunity for Diagnosis, Prognosis and Therapy. Fatemeh Ghorbani Parsa, et al. J Pers Med. 2022 Mar;12(3):396. PMC8950345, F1

The FA pathway and inter-strand crosslink (ICL) repair. DNA crosslinking damages generally include intra-strand and inter-strand crosslink damages, which are repaired by NER and FA pathways, respectively. (a) In the FA pathway, the ICL damage is recognized by FANCM accompanying some other FAAPs at converging replication fork, which results in FA core complex loading along with FAAP100, FAAP20, and FAAP24, as well as MHF1 and MHF2. (b) FA core complex activates the ID2 complex by monoubiquitylation of FANCI and FANCD2. (c) Monoubiquitylated ID2 complex activates several endonucleases, such as FAN1, to stimulate unhooking processing of the ICL. (d) The unhooked ICL is removed by the NER pathway and bypassed by translesion synthesis polymerases REV1/pol ζ. (e,f) The HR pathway is recruited to repair the DSB on the other strand. After detection of DSB by PARP1, ADP-ribose molecules recruit the MRN complex to produce single-strand DNA and bind sister chromatid through a tail-to-tail link with another MRN complex. (g) Some FA members, such as BRCA1, BRCA2, BRIP1, and PALB2, in addition to the BCDX2 complex, induce the attachment of FANCR/RAD51 to ssDNA, which promotes strand invasion and DNA synthesis.

Possible Homo sapiens genes, matched automatically to the figure's text: FANCM, FAAP100, FANCE, PALB2, FAAP24, FAAP20, BRCA2, FANCI, FANCD2, ID2, MRE11, PARP1
